Pathway figure: MicroRNAs in the Cisplatin- and Radio-Resistance of Cervical Cancer
Paper: PMC7963155
Text mining of the figure suggests these Homo sapiens genes: GAS5, PTEN, CASC2
